Reaction: Periplasmic lipopolysaccharide group O:13 with a short O antigen polysaccharide + undecaprenyl diphosphate = Periplasmic O antigen group O:13 polysaccharide with a short chain length (15 repeat units) + Core oligosaccharide lipid A
Not balanced or not checked.
Compounds:
- Periplasmic lipopolysaccharide group O:13 with a short O antigen polysaccharide (MNXM1092082; biggM:LPS13_ST)
- undecaprenyl diphosphate (MNXM1364680; chebi:53042), C55H92O7P2, charge 0, SMILES CC(C)=CCCC(C)=CCCC(C)=CCCC(C)=CCCC(C)=CCCC(C)=CCCC(C)=CCCC(C)=CCCC(C)=CCCC(C)=CCCC(C)=CCOP(=O)(O)OP(=O)(O)O
- Periplasmic O antigen group O:13 polysaccharide with a short chain length (15 repeat units) (MNXM1092290; biggM:OA13_ST)
- Core oligosaccharide lipid A (MNXM47647; biggM:colipa), C176H307N2O100P4, charge -7, SMILES CCCCCCCCCCCCCC(=O)OC(CCCCCCCCCCC)CC(=O)OC1C(NC(=O)CC(CCCCCCCCCCC)OC(=O)CCCCCCCCCCC)C(OCC2OC(OP(=O)([O-])O)C(NC(=O)CC(O)CCCCCCCCCCC)C(OC(=O)CC(O)CCCCCCCCCCC)C2O)OC(COC2(C(=O)[O-])CC(OC3(C(=O)[O-])CC(OC4(C(=O)[O-])CC(O)C(O)C(C(O)CO)O4)C(OC4OC(C)C(O)C(O)C4O)C(C(O)CO)O3)C(OC3OC(C(O)CO)C(OP(=O)([O-])O)C(OC4OC(C(O)COC5OC(C(O)CO)C(O)C(O)C5O)C(OP(=O)([O-])O)C(OC5OC(COC6OC(CO)C(O)C(O)C6O)C(O)C(OC6OC(CO)C(O)C(O)C6OC6OC(COC7OC(C(O)CO)C(O)C(O)C7O)C(O)C(O)C6O)C5O)C4O)C3O)C(C(O)CO)O2)C1OP(=O)([O-])O

The same reaction in each source database:
- BiGG: H+ + Undecaprenyl diphosphate + Periplasmic lipopolysaccharide group O:13 with a short O antigen polysaccharide = Core oligosaccharide lipid A + Periplasmic O antigen group O:13 polysaccharide with a short chain length (15 repeat units)

Names: Short O-antigen polysaccharide consisting of 15 repeat units group O:13 to lipopolysaccharide ligase

Source identifiers: BiGG OA13LST
MetaNetX MNXR159837
